Pyridoxal 5'-phosphate salvage in Xanthomonas euvesicatoria pv. vesicatoria (strain 85-10) (Xanthomonas campestris pv. vesicatoria)

Class: Cofactor metabolism

Sub-pathway: pyridoxal 5'-phosphate from pyridoxamine 5'-phosphate
Step 1 of 1: Pyridoxine/pyridoxamine 5'-phosphate oxidase, gene pdxH (XCV3159), UniProt Q3BQS3, EC 1.4.3.5
  pyridoxamine 5'-phosphate + O2 + H2O = pyridoxal 5'-phosphate + H2O2 + NH4(+) [RHEA:15817]
  pyridoxine 5'-phosphate + O2 = pyridoxal 5'-phosphate + H2O2 [RHEA:15149]
  Cofactors: FMN
  Evidence for the pathway: by sequence model

Sub-pathway: pyridoxal 5'-phosphate from pyridoxine 5'-phosphate
Step 1 of 1: Pyridoxine/pyridoxamine 5'-phosphate oxidase, gene pdxH (XCV3159), UniProt Q3BQS3, EC 1.4.3.5
  pyridoxamine 5'-phosphate + O2 + H2O = pyridoxal 5'-phosphate + H2O2 + NH4(+) [RHEA:15817]
  pyridoxine 5'-phosphate + O2 = pyridoxal 5'-phosphate + H2O2 [RHEA:15149]
  Cofactors: FMN
  Function: Catalyzes the oxidation of either pyridoxine 5'-phosphate (PNP) or pyridoxamine 5'-phosphate (PMP) into pyridoxal 5'-phosphate (PLP).
  Evidence for the pathway: by sequence model
